Reaction: 2 PMF (MNXM01) [side 1] + nitrite (MNXM107) [side 2] + ubiquinone-8 (MNXM1368798) [side 2] + H2O (WATER) [side 2] = 2 PMF (MNXM01) [side 2] + ubiquinol-8 (MNXM191) [side 2] + nitrate (MNXM732398) [side 2]
Mass and charge balanced. Transport between compartments.

The same reaction in each source database:
- BiGG: H2O H2O [cytosol] + Nitrite [cytosol] + Ubiquinone-8 [cytosol] + 2 H+ [extracellular] = 2 H+ [cytosol] + Nitrate [cytosol] + Ubiquinol-8 [cytosol]
- BiGG: H2O H2O [cytosol] + Nitrite [cytosol] + Ubiquinone-8 [cytosol] + 2 H+ [periplasm] = 2 H+ [cytosol] + Nitrate [cytosol] + Ubiquinol-8 [cytosol]
- VMH: 2 h [cytosol] + Ubiquinol-8 [cytosol] + Nitrate [cytosol] => Water [cytosol] + 2 h [extracellular] + Ubiquinone-8 [cytosol] + Nitrite [cytosol]
- VMH: 2 h [cytosol] + Ubiquinol-8 [cytosol] + Nitrate [cytosol] => Water [cytosol] + 2 h [periplasm] + Ubiquinone-8 [cytosol] + Nitrite [cytosol]

Names: Nitrate reductase (Ubiquinol-8); Nitrate reductase (Ubiquinol-8) (periplasm)

Source identifiers: BiGG NO3R1, BiGG NO3R1pp, VMH NO3R1, VMH NO3R1pp
MetaNetX MNXR145787
